Relations of Homo sapiens TFDP3 in Comparative Toxicogenomics Database, through Pathway Commons
Gene-to-gene relations here were derived automatically, often by joining two papers through a shared chemical. They need not mean that one gene acts on the other.

TFDP3 is affected by 4,4'-sulfonyldiphenol [PMID 31601247]; Arsenic [PMID 25304211]; CGP 52608 [PMID 28238834]; fulvestrant [PMID 31601247].
TFDP3 is in a complex with RORA.